# ath-miR408-3p

Organism: Arabidopsis thaliana
Source: miRTarBase
Content: experimentally tested microRNA to target interactions; genes are those of the organism named

Weak evidence from Northern blot, PMID 18408011 (4):
- ARPN (plantacyanin)
- LAC12 (laccase 12)
- LAC13 (laccase 13)
- LAC3 (laccase 3)
